L-arabinose degradation via L-ribulose in Salmonella newport (strain SL254)

Class: Carbohydrate degradation

Sub-pathway: D-xylulose 5-phosphate from L-arabinose (bacterial route)
Step 1 of 3: L-arabinose isomerase, gene araA (SNSL254_A0109), UniProt B4SU23, EC 5.3.1.4
  beta-L-arabinopyranose = L-ribulose [RHEA:14821]
  Cofactors: Mn(2+)
  Function: Catalyzes the conversion of L-arabinose to L-ribulose.
  Evidence for the pathway: by sequence model
Step 2 of 3: Ribulokinase, gene araB (SNSL254_A0110), UniProt B4SU24, EC 2.7.1.16
  D-ribulose + ATP = D-ribulose 5-phosphate + ADP + H(+) [RHEA:17601]
  L-ribulose + ATP = L-ribulose 5-phosphate + ADP + H(+) [RHEA:22072]
  Evidence for the pathway: by sequence model
